Reaction catalysed:
- glycolate + NADP(+) = glyoxylate + NADPH + H(+)
Rhea reactions: glycolate + NADP(+) = glyoxylate + NADPH + H(+) (RHEA:10992)

Swiss-Prot proteins (118 in 69 organisms):
- Arabidopsis thaliana (Mouse-ear cress): GLYR1 (Q9LSV0), GLYR2 (F4I907), HPR2 (Q9CA90), HPR3 (Q9LE33)
- Citrobacter koseri (strain ATCC BAA-895 / CDC 4225-83 / SGSC4696): ghrA (A8AI49), ghrB (A8ARD9)
- Cronobacter sakazakii (strain ATCC BAA-894) (Enterobacter sakazakii): ghrA (A7MFZ8), ghrB (A7MKR1)
- Enterobacter agglomerans (Erwinia herbicola) (Pantoea agglomerans): tkrA (P58000)
- Enterobacter sp. (strain 638): ghrA (A4W948), ghrB (A4W577)
- Erwinia tasmaniensis (strain DSM 17950 / CFBP 7177 / CIP 109463 / NCPPB 4357 / Et1/99): ghrB (B2VCD1)
- Escherichia coli (strain 55989 / EAEC): ghrA (B7LFE3), ghrB (B7L6W9)
- Escherichia coli (strain ATCC 8739 / DSM 1576 / NBRC 3972 / NCIMB 8545 / WDCM 00012 / Crooks): ghrA (B1IV68), ghrB (B1IZP1)
- Escherichia coli (strain K12 / DH10B): ghrA (B1X9E7), ghrB (B1X8G8)
- Escherichia coli (strain K12 / MC4100 / BW2952): ghrA (C4ZRX4), ghrB (C4ZXE2)
- Escherichia coli (strain K12): ghrA (P75913), ghrB (P37666)
- Escherichia coli (strain SE11): ghrA (B6I9A9), ghrB (B6I3C3)
- Escherichia coli (strain SMS-3-5 / SECEC): ghrA (B1LIY1), ghrB (B1LJB3)
- Escherichia coli (strain UTI89 / UPEC): ghrA (Q1RDC8), ghrB (Q1R543)
- Escherichia coli O127:H6 (strain E2348/69 / EPEC): ghrA (B7UP47), ghrB (B7ULB4)
- Escherichia coli O139:H28 (strain E24377A / ETEC): ghrB (A7ZTA0)
- Escherichia coli O157:H7: ghrA (Q8X9K1), tkrA (P58220)
- Escherichia coli O157:H7 (strain EC4115 / EHEC): ghrA (B5YVQ3), ghrB (B5YVK6)
- Escherichia coli O17:K52:H18 (strain UMN026 / ExPEC): ghrA (B7N3I0), ghrB (B7NEK6)
- Escherichia coli O1:K1 / APEC: ghrA (A1A9T1), ghrB (A1AH96)
- Escherichia coli O45:K1 (strain S88 / ExPEC): ghrA (B7MIH3), ghrB (B7MER0)
- Escherichia coli O6:H1 (strain CFT073 / ATCC 700928 / UPEC): ghrA (Q8FIT1), ghrB (Q8FCF1)
- Escherichia coli O6:K15:H31 (strain 536 / UPEC): ghrA (Q0TJ41), ghrB (Q0TBP9)
- Escherichia coli O7:K1 (strain IAI39 / ExPEC): ghrA (B7NLA1), ghrB (B7NP49)
- Escherichia coli O8 (strain IAI1): ghrA (B7M907), ghrB (B7M3H6)
- Escherichia coli O81 (strain ED1a): ghrA (B7MTG4), ghrB (B7N1K7)
- Escherichia coli O9:H4 (strain HS): ghrA (A7ZYY6), ghrB (A8A609)
- Escherichia fergusonii (strain ATCC 35469 / DSM 13698 / CCUG 18766 / IAM 14443 / JCM 21226 / LMG 7866 / NBRC 102419 / NCTC 12128 / CDC 0568-73): ghrA (B7LTA2), ghrB (B7LTG7)
- Homo sapiens (Human): GRHPR (Q9UBQ7)
- Klebsiella pneumoniae subsp. pneumoniae (strain ATCC 700721 / MGH 78578): ghrA (A6T7B8), ghrB (A6TFG7)
- Klebsiella variicola (strain 342) (Klebsiella pneumoniae): ghrA (B5XXL3), ghrB (B5XMZ4)
- Mus musculus (Mouse): Grhpr (Q91Z53)
- Pectobacterium atrosepticum (strain SCRI 1043 / ATCC BAA-672) (Erwinia carotovora subsp. atroseptica): ghrB (Q6DB24)
- Pectobacterium carotovorum subsp. carotovorum (strain PC1): ghrB (C6DJ88)
- Photorhabdus laumondii subsp. laumondii (strain DSM 15139 / CIP 105565 / TT01) (Photorhabdus luminescens subsp. laumondii): ghrA (Q7N571)
- Saccharomyces cerevisiae (strain ATCC 204508 / S288c) (Baker's yeast): GOR1 (P53839)
- Salmonella agona (strain SL483): ghrA (B5F974), ghrB (B5EX58)
- Salmonella arizonae (strain ATCC BAA-731 / CDC346-86 / RSK2980): ghrA (A9MH27)
- Salmonella choleraesuis (strain SC-B67): ghrA (Q57QM2), ghrB (Q57IH8)
- Salmonella dublin (strain CT_02021853): ghrA (B5FL30), ghrB (B5FLC2)
- Salmonella enteritidis PT4 (strain P125109): ghrA (B5QY30), ghrB (B5R4N3)
- Salmonella gallinarum (strain 287/91 / NCTC 13346): ghrA (B5RBG3), ghrB (B5RGN1)
- Salmonella heidelberg (strain SL476): ghrA (B4TEQ6), ghrB (B4T938)
- Salmonella newport (strain SL254): ghrA (B4T2W6), ghrB (B4SWJ5)
- Salmonella paratyphi A (strain AKU_12601): ghrA (B5BBF3), ghrB (B5BHT3)
- Salmonella paratyphi A (strain ATCC 9150 / SARB42): ghrA (Q5PGZ3), ghrB (Q5PLL9)
- Salmonella paratyphi B (strain ATCC BAA-1250 / SPB7): ghrA (A9N5T3), ghrB (A9MUT4)
- Salmonella paratyphi C (strain RKS4594): ghrA (C0Q872), ghrB (C0Q1A7)
- Salmonella schwarzengrund (strain CVM19633): ghrA (B4TSP5), ghrB (B4TZ41)
- Salmonella typhi: ghrA (Q8Z7M6), ghrB (Q8Z2A8)
- Salmonella typhimurium (strain LT2 / SGSC1412 / ATCC 700720): ghrA (Q8ZQ30), ghrB (Q8ZLA1)
- Serratia proteamaculans (strain 568): ghrA (A8GD46), ghrB (A8G7S7)
- Shigella boydii serotype 18 (strain CDC 3083-94 / BS512): ghrA (B2TTN6), ghrB (B2U573)
- Shigella boydii serotype 4 (strain Sb227): ghrA (Q31Z89), ghrB (Q31V71)
- Shigella dysenteriae serotype 1 (strain Sd197): ghrA (Q32HN5), ghrB (Q328L4)
- Shigella flexneri: ghrB (Q83PR3)
- Shigella flexneri serotype 5b (strain 8401): ghrB (Q0SZE5)
- Shigella sonnei (strain Ss046): ghrA (Q3Z393), ghrB (Q3YVT5)
- Vitis vinifera (Grape): 2KGR (A5CAL1)
- Yersinia enterocolitica serotype O:8 / biotype 1B (strain NCTC 13174 / 8081): ghrA (A1JRR3), ghrB (A1JT62)
- Yersinia pestis: ghrB (Q0W9V5)
- Yersinia pestis (strain Pestoides F): ghrB (A4TGN1)
- Yersinia pestis bv. Antiqua (strain Angola): ghrB (A9R4G6)
- Yersinia pestis bv. Antiqua (strain Antiqua): ghrB (Q1C3K4)
- Yersinia pestis bv. Antiqua (strain Nepal516): ghrB (Q1CD80)
- Yersinia pseudotuberculosis serotype I (strain IP32953): ghrB (Q663W4)
- Yersinia pseudotuberculosis serotype IB (strain PB1/+): ghrB (B2K7F1)
- Yersinia pseudotuberculosis serotype O:1b (strain IP 31758): ghrB (A7FPA2)
- Yersinia pseudotuberculosis serotype O:3 (strain YPIII): ghrB (B1JH01)

This is EC 1.1.1.79, glyoxylate reductase (NADP(+)).
Class: Oxidoreductases (EC 1.-.-.-) > Acting on the CH-OH group of donors (EC 1.1.-.-) > With NAD(+) or NADP(+) as acceptor (EC 1.1.1.-)
Comments:
- Also reduces hydroxypyruvate to glycerate.
- Has some affinity for NAD(+).
